Genetic alterations of the Ras-dependent ERK1/2 pathway in cancer
From basic research to clinical development of MEK1/2 inhibitors for cancer therapy. Christophe Frémin, et al. J Hematol Oncol. 2010;3:8-8. PMC2830959, F3

Candidate Mus musculus genes, from OCR of the figure and alias matching: Kras, Nras, ras
